HMGB1 release regulated by the PLCG1–IP3R–SOC signalling pathway during calcium overload in hepatocytes
HMGB1 release by H2O2-induced hepatocytes is regulated through calcium overload and 58-F interference. Pei Zhao, et al. Cell Death Discov. 2017;3:17008. PMC5385391, F9

HMGB1 release regulated by the PLCγ1–IP3R–SOC signalling pathway during calcium overload in hepatocytes. The proposed model showing the release of HMGB1 following H2O2 treatment. H2O2 activates the PLCγ1–IP3R–SOC signalling pathway, leading to calcium influx and the activation of calcium-dependent kinases PKCα and CAMKIV and triggering HMGB1 phosphorylation. Phosphorylated HMGB1 translocates from the nucleus to the cytoplasm and is ultimately released into the extracellular space.

Automatic matches of the figure's words to Homo sapiens gene names (unchecked): HMGB1, STIM1, ORAI1
Automatic matches of the figure's words to Mus musculus gene names (unchecked): Hmgb1, Stim1, Orai1
